Pathway figure: Pictorial representation of insulin signaling pathway in mammalian cells facilitated through insulin receptor tyrosine kinase (RTK)
Paper: The Essentiality of Amino Acids in Healthiness and Disease State: Type II Diabetes as a Case Study. Samuel Idowu Fayomi, et al. Food Sci Nutr. 2025 Jun;13(6). PMC12124235, F5
Possible Homo sapiens genes, matched automatically to the figure's text: IARS1, IRS1, IRS2, IRS4, PIK3CA, PIK3CB, PIK3CD, PIK3CG, PIK3R3, PIK3R4, PIK3R5, PIK3R6, PIK3R1, PIK3R2, MAPKAP1, MTOR, RICTOR, MLST8, RPS6KB1, RPS6KB2, PKLR, PROK1, TBC1D4, SLC2A1, SLC2A4, MTG1, AKT1, PTK2B, AGFG1, RAB10, RAB11A, RAB11B, RAB12, RAB13, RAB14, RAB15, RAB17, RAB18, RAB19, RAB1A, RAB1B, RAB1C, RAB20, RAB21, RAB22A, RAB23, RAB24, RAB25, RAB26, RAB27A, RAB27B, RAB28, RAB2A, RAB2B, RAB30, RAB31, RAB32, RAB33A, RAB33B, RAB34, RAB35, RAB36, RAB37, RAB38, RAB39A, RAB39B, RAB3A, RAB3B, RAB3C, RAB3D, RAB40A, RAB40AL, RAB40B, RAB40C, RAB41, RAB42, RAB43, RAB44, RAB4A, RAB4B, RAB5A, RAB5B, RAB5C, RAB6A, RAB6B, RAB6C, RAB7A, RAB7B, RAB29, RAB8A, RAB8B, RAB9A, RAB9B, RABL2A, RABL2B, RABL3, IFT22, GSK3A, GSK3B, GNAS, GNAL, RPTOR

Caption: Pictorial representation of insulin signaling pathway in mammalian cells facilitated through insulin receptor tyrosine kinase (RTK). The binding of insulin to the alpha subunit of RTK induces the activation of its beta subunit, which leads to autophosphorylation of the beta subunits of the receptor at specific tyrosine residues within the intracellular portion of the receptor. The phosphorylated beta subunit acts as a spot for phosphorylating and activating other proteins, leading to the transfer of glucose transporter (GLUT4) to the surface of the membrane to mop up glucose: RTK, insulin receptor kinase (α and β subunit); P, phosphate (phosphorylation); IRS, insulin receptor substrate; GLUT4, glucose transporter 4; PI3K, phosphoinositide 3‐kinases; PIP2, phosphatidylinositol 4,5‐bisphosphate; PIP3, phosphatidylinositol 3,4,5‐bisphosphate; PK1, phosphoinositide‐dependent protein kinase‐1; PKB, protein kinase B; mTORC (1 and 2), mechanistic target of rapamycin complex (1 and 2); p70S6K, ribosomal protein S6 kinase beta‐1 (S6K1); AS160, Rab GTPase‐activating protein; Rab‐GDP, Rab‐guanosine diphosphate (inactive); Rab‐GTP, Rab‐guanosine triphosphate (active); GSK3, glycogen synthase kinase; GS, glycogen synthase
